Curated chemical-gene interactions, Comparative Toxicogenomics Database
Organism: Homo sapiens

The compound results in decreased expression of mRNA:
- BAX, BCL2L1, CASP8, CAT, CCNC, CCND1, CCNG1, DDB1, DNAJA1, EGR1, EPHX2, GADD45A, GSR, GSTM3, HMOX2, HSF1, HSP90AA1, HSPA1A, HSPA1B, HSPA1L, HSPA2, HSPA4, HSPA8, IL18, IL1A, MDM2, MT1A, MT1H, MT2A, NFKBIA, RAD23A, RPL13A, SERPINE1, XRCC5 (PMID 16039398)
- COQ3, PDSS1 (PMID 21308897)

The compound results in increased expression of mRNA:
- COQ2, COQ4, COQ5, COQ6, COQ7, COQ8A, COQ9, PDSS2 (PMID 21308897)
- CYP1A1, GDF15, HMOX1, HSPE1, PTGS2, SOD2 (PMID 16039398)

The compound results in increased expression of protein:
- CDKN1B (PMID 19819288)

The compound results in decreased activity of protein:
- COMT (PMID 14975680)

The compound results in decreased expression of protein:
- COQ10A (PMID 21308897)

Interactions in context:
- the compound inhibits the reaction [AQP9 protein results in increased uptake of Lactic Acid] (PMID 28798983)
- the compound inhibits the reaction [AQP9 protein results in increased uptake of Selenious Acid] (PMID 28798983)
- the compound promotes the reaction [CDKN1B protein binds to CDK4 protein] (PMID 19819288)
- [the compound results in decreased activity of COMT protein] which results in decreased abundance of Adenosine Triphosphate (PMID 14975680)
- the compound inhibits the reaction [FMR1 5' UTR mutant form results in increased abundance of Hydroxyl Radical] (PMID 27385396)
- the compound inhibits the reaction [FMR1 5' UTR mutant form results in increased abundance of Superoxides] (PMID 27385396)
- the compound promotes the reaction [TARDBP protein binds to PPP1R15A protein] (PMID 29109149)

Effects on cell and tissue processes:
- (22R, 25R)-20alpha-spirost-5-en-3beta-yl hexanoate inhibits the reaction [the compound results in decreased aerobic respiration], in Cell Line, Tumor, Mitochondria (PMID 16787656)
- the compound results in decreased aerobic respiration, in Cell Line, Tumor, Mitochondria (PMID 16787656)
- the compound results in increased apoptotic DNA fragmentation, in HL-60 Cells (PMID 11853698)
- the compound results in increased apoptotic DNA fragmentation, in Blood Cells, Cell Line, Tumor (PMID 11853698)
- the compound affects the reaction [chelerythrine results in increased apoptotic process], in Blood Cells, Cell Line, Tumor (PMID 11853698)
- the compound affects the reaction [Staurosporine results in increased apoptotic process], in Blood Cells, Cell Line, Tumor (PMID 11853698)
- the compound results in increased apoptotic process, in HL-60 Cells (PMID 11853698)
- the compound results in increased apoptotic process, in Blood Cells, Cell Line, Tumor (PMID 11853698)
- the compound results in increased apoptotic process, in Lung, Cell Line, Tumor (PMID 19819288)
- the compound results in increased apoptotic process, in Neutrophils, Cells, Cultured (PMID 12574365)
- CDKN1B affects the reaction [the compound results in increased apoptotic process], in Lung, Cell Line, Tumor (PMID 19819288)
- the compound results in increased arachidonic acid metabolic process, in HCT116 Cells (PMID 30258081)
- [the compound results in increased arachidonic acid metabolic process] which results in increased abundance of Arachidonic Acid, in HCT116 Cells (PMID 30258081)
- the compound results in decreased benzoate transport, in Caco-2 Cells (PMID 8140053)
- [the compound results in decreased benzoate transport] which results in decreased transepithelial transport, in Caco-2 Cells (PMID 8140053)
- the compound results in decreased cell cycle, in Lung, Cell Line, Tumor (PMID 19819288)
- CDKN1B affects the reaction [the compound results in decreased cell cycle], in Lung, Cell Line, Tumor (PMID 19819288)
- the compound results in decreased cell population proliferation, in Lung, Cell Line, Tumor (PMID 19819288)
- the compound inhibits the reaction [WZ35 compound results in decreased cellular respiration], in Stomach, Cell Line, Tumor (PMID 31958483)
- [Rotenone co-treated with Antimycin A] inhibits the reaction [the compound inhibits the reaction [WZ35 compound results in decreased cellular respiration]], in Stomach, Cell Line, Tumor (PMID 31958483)
- the compound results in increased glutathione derivative biosynthetic process, in Leukocytes, Cell Line, Tumor (PMID 26115783)
- [the compound results in increased glutathione derivative biosynthetic process] which results in decreased abundance of Glutathione, in Leukocytes, Cell Line, Tumor (PMID 26115783)
- the compound results in increased mitochondrial depolarization, in Kidney Tubules, Proximal, Cell Line (PMID 29410032)
- the compound results in increased mitochondrial depolarization, in HEK293 Cells (PMID 29410032)
- the compound results in increased mitochondrial depolarization, in Brain, Cell Line, Tumor, Mitochondria (PMID 29938581)
- the compound results in increased mitochondrial depolarization, in Odontoblasts, Cell Line, Mitochondria (PMID 33248029)
- the compound results in increased negative regulation of cell population proliferation, in HCT116 Cells (PMID 30258081)
- TP53 gene mutant form promotes the reaction [the compound results in increased negative regulation of cell population proliferation], in HCT116 Cells (PMID 30258081)
- the compound results in increased negative regulation of mitochondrial membrane potential, in HL-60 Cells, Mitochondria (PMID 25163676)
- the compound results in increased negative regulation of mitochondrial membrane potential, in HL-60 Cells (PMID 32109484)
- the compound results in increased positive regulation of apoptotic process, in Leukocytes, Cell Line, Tumor (PMID 26115783)
- the compound results in increased positive regulation of cellular respiration, in Hep G2 Cells (PMID 26958860)
- the compound results in increased positive regulation of cytosolic calcium ion concentration, in HCT116 Cells (PMID 30258081)
- the compound results in decreased positive regulation of mitochondrial membrane potential (PMID 25693864)
- the compound results in decreased positive regulation of mitochondrial membrane potential, in Leukocytes, Cell Line, Tumor (PMID 26115783)
- the compound results in increased positive regulation of oxidative phosphorylation uncoupler activity, in Monocytes, Cell Line, Tumor (PMID 28013001)
- the compound results in increased positive regulation of oxidative phosphorylation uncoupler activity, in HCT116 Cells (PMID 30258081)
- [the compound results in increased positive regulation of oxidative phosphorylation uncoupler activity] which results in increased metabolism of Oxygen, in Monocytes, Cell Line, Tumor (PMID 28013001)
- TP53 gene mutant form promotes the reaction [the compound results in increased positive regulation of oxidative phosphorylation uncoupler activity], in HCT116 Cells (PMID 30258081)
- the compound results in increased positive regulation of protein kinase B signaling, in Leukocytes, Cell Line, Tumor (PMID 26115783)
- the compound results in increased positive regulation of reactive oxygen species biosynthetic process, in HL-60 Cells, Mitochondria (PMID 25163676)
- the compound affects regulation of mitochondrial membrane potential, in Colon, Cell Line, Tumor (PMID 15754004)
- the compound affects regulation of mitochondrial membrane potential, in Lung, Cell Line, Tumor (PMID 19819288)
- the compound affects regulation of mitochondrial membrane potential, in Neutrophils, Cells, Cultured (PMID 12574365)
- the compound affects regulation of mitochondrial membrane potential, in B-Lymphocytes, Cell Line, Tumor (PMID 21933852)
- the compound affects regulation of mitochondrial membrane potential, in Hep G2 Cells (PMID 28645576)
- the compound affects regulation of mitochondrial membrane potential, in Neurons, Cell Line, Tumor, Mitochondria (PMID 34029635)
- the compound affects regulation of mitochondrial membrane potential, in MCF-7 Cells (PMID 34953865)
- the compound affects regulation of mitochondrial membrane potential, in Breast, Cell Line, Tumor (PMID 34953865)
- the compound affects regulation of mitochondrial membrane potential, in Liver, Cell Line, Mitochondria (PMID 37046073)
- the compound results in increased stress granule assembly, in HeLa Cells (PMID 34390821)
- TXN protein affects the reaction [the compound results in increased stress granule assembly], in HeLa Cells (PMID 34390821)
- the compound results in decreased xenobiotic transmembrane transport, in Caco-2 Cells (PMID 10751037)
- [the compound results in decreased xenobiotic transmembrane transport] which results in decreased uptake of Atorvastatin, in Caco-2 Cells (PMID 10751037)

Compound: Carbonyl Cyanide p-Trifluoromethoxyphenylhydrazone (MeSH D002259)
